Pathway figure: Association of air pollution and homocysteine with global DNA methylation: A population-based study from North India
Paper: Association of air pollution and homocysteine with global DNA methylation: A population-based study from North India. Suniti Yadav, et al. PLoS One. 2021;16(12):e0260860. PMC8638980, F5
Candidate Homo sapiens genes, from OCR of the figure and alias matching: AIR, IL1B, IL6, HLA-DRB1

Caption: A. The link between air pollution, homocysteine, micronutrient deficiencies and global DNA methylation. Air pollution as well as micronutrient (folate and vitamin B12) deficiencies lead to increase in homocysteine levels and further cause global DNA methylation. Both folate and vitamin B12 seem to play differential role in the causation of global DNA hypomethylation in the present study. B. The proposed mechanisms for global DNA hypomethylation due to air pollution could be through the key precursor homocysteine. The inhalation of air pollutants (PM2.5, PM10) triggers local inflammation (in lung epithelia) and systemic inflammation (in blood). This leads to increase in proinflammation due to release of cytokines (IL-1β, IL-6, IL-8 etc.) thereby increasing oxidative stress. Oxidative stress and homocysteine have a cause-effect relation and it results into increased homocysteine. On the other hand, continuous inflammatory state leads to an increased folate demand, which when not compensated through dietary supply leads to homocysteine increase. Dietary deficiency of vitamin B12 also leads to homocysteine increase due to disturbances in one-carbon metabolic pathway. Air pollutants (PM2.5, PM10) also lead to inactivation of homocysteine remethylation enzyme (methionine synthase) due to which conversion of methionine is blocked and ultimately leads to increased homocysteine. Increased homocysteine alters the plasticity of genomic DNA methylation and leads to genomic instability and accumulation of mutations. This further makes an individual prone to other metabolic disorders such as cardiovascular diseases, cancers, neurological problems.
